ZNF117: pathway-derived functional interactions
Reactome functional interaction network. Organism: Homo sapiens.

- ZNF117 is acted on by [expression control] GATA2, TAL1.